Pathway figure: Carbon and nitrogen metabolic regulation in freshwater plant Ottelia alismoides in response to carbon limitation: A metabolite perspective
Paper: Carbon and nitrogen metabolic regulation in freshwater plant Ottelia alismoides in response to carbon limitation: A metabolite perspective. Wenmin Huang, et al. Front Plant Sci. 2022;13:962622. PMC9522611, F7

Caption: A summary of the metabolic changes in carbon and nitrogen metabolism in low CO2 compared to high CO2 grown Ottelia alismoides. Red indicates an increased metabolite content/upregulated reaction/induced metabolism and blue indicates a decreased metabolite content as compared with high CO2 grown plants. The dotted line indicates that the CO2 in solution perhaps enters the plant cell in dark for CAM carbon fixation. Ch, chloroplast; Cy, cytoplasm; Mi, mitochondria; Va, vacuole; PEP, phosphoenolpyruvate; BCAAs, branched-chain amino acids; PPP, pentose phosphate pathway.
